Organism: Saccharomyces cerevisiae S288C
EC: 1.1.1.205
Copies in the complex: 4

Reactions catalysed:
Inosinic acid + NAD + Water => NADH + Hydrogen Ion + Xanthylic acid

Enzyme or complex: IMP dehydrogenase (Putative inosine-5'-monophosphate dehydrogenase 1, IMD1, UniProt P39567)